SynGO synapse annotation of Atg5
Organism: Mus musculus
Type: Gene Ontology causal activity model
Rationale: The paper demonstrates that autophagy is required for LTD at Schaffer collateral synapses. Fig. 7 shows that both conditional knockout and shRNA knockdown of ATG5 disrupts the maintenance of LTD induced by either low-frequency stimulation, or the application of NMDA, or of the group 1 mGluR agonist DHPG. ATG5-cKO also leads to altered cognitive flexibility (Fig. 8).. Experimental description: "The mice were maintained in a pathogen-free environment and housed in groups of five animals per cage with constant temperature and humidity and a 12 h/12 h light/dark cycle." (p.17)
Gene products: Atg5

Annotated activities:
1. activity of Atg5 [PMID 35115539]
   part of: postsynaptic modulation of chemical synaptic transmission (occurs in Schaffer collateral - CA1 synapse) [PMID 35115539]